MNXR101408: reaction in the MetaNetX namespace

Reaction: (R)-3-hydroxybutanoate (MNXM1104965) + (9Z)-octadecenoyl-CoA (MNXM1364155) + 2 L-lysine (MNXM1364268) + L-threonine (MNXM142) + ATP (MNXM3) + salicylate (MNXM730078) + 2 O2 (MNXM735438) = CO2 (MNXM13) + ADP (MNXM40333) + CoA (MNXM727276) + Mycobactin S (MNXM741407) + phosphate (MNXM9) + 5 H2O (WATER)
Not balanced or not checked.
Compounds:
- (R)-3-hydroxybutanoate (MNXM1104965; chebi:10983), C4H7O3, charge -1, SMILES C[C@@H](O)CC(=O)[O-]
- (9Z)-octadecenoyl-CoA (MNXM1364155; chebi:57387), C39H64N7O17P3S, charge -4, SMILES CCCCCCCC/C=C\CCCCCCCC(=O)SCCNC(=O)CCNC(=O)[C@H](O)C(C)(C)COP(=O)([O-])OP(=O)([O-])OC[C@H]1O[C@@H](N2C=NC3=C2N=CN=C3N)[C@H](O)[C@@H]1OP(=O)([O-])[O-]
- L-lysine (MNXM1364268; chebi:32551), C6H15N2O2, charge 1, SMILES [NH3+]CCCC[C@H]([NH3+])C(=O)[O-]
- L-threonine (MNXM142; chebi:57926), C4H9NO3, charge 0, SMILES C[C@@H](O)[C@H]([NH3+])C(=O)[O-]
- ATP (MNXM3; chebi:30616), C10H12N5O13P3, charge -4, SMILES NC1=NC=NC2=C1N=CN2[C@@H]1O[C@H](COP(=O)([O-])OP(=O)([O-])OP(=O)([O-])[O-])[C@@H](O)[C@H]1O
- salicylate (MNXM730078; chebi:30762), C7H5O3, charge -1, SMILES O=C([O-])C1=C(O)C=CC=C1
- O2 (MNXM735438; chebi:15379), O2, charge 0, SMILES O=O
- CO2 (MNXM13; chebi:16526), CO2, charge 0, SMILES O=C=O
- ADP (MNXM40333; chebi:456216), C10H12N5O10P2, charge -3, SMILES NC1=NC=NC2=C1N=CN2[C@@H]1O[C@H](COP(=O)([O-])OP(=O)([O-])[O-])[C@@H](O)[C@H]1O
- CoA (MNXM727276; chebi:57287), C21H32N7O16P3S, charge -4, SMILES CC(C)(COP(=O)([O-])OP(=O)([O-])OC[C@H]1O[C@@H](N2C=NC3=C2N=CN=C3N)[C@H](O)[C@@H]1OP(=O)([O-])[O-])[C@@H](O)C(=O)NCCC(=O)NCCS
- Mycobactin S (MNXM741407; biggM:mcbts)
- phosphate (MNXM9; chebi:43474), HO4P, charge -2, SMILES [H]OP(=O)([O-])[O-]
- H2O (WATER; mnx:WATER), H2O, charge 0, SMILES [H]O[H]

The same reaction in each source database:
- BiGG MCBTS: ADP C10H12N5O10P2 + CO2 CO2 + Coenzyme A + 5 H2O H2O + Phosphate + Mycobactin S = ATP C10H12N5O13P3 + H+ + 2 L-Lysine + 2 O2 O2 + Octadecenoyl-CoA (n-C18:1CoA) + L-Threonine + Salicylate + (R)-3-Hydroxybutanoate
